Reaction: 1,2-Diacyl-sn-glycerol(14:0/16:1(9Z)) + Digalactosyl-diacylglycerol(20:5(5Z,8Z,11Z,14Z,17Z)/16:2(9Z,12Z)) = 1,2-Diacyl-3-O-galactosyl-sn-glycerol(14:0/16:1(9Z)) + 1,2-Diacyl-3-O-galactosyl-sn-glycerol(20:5(5Z,8Z,11Z,14Z,17Z)/16:2(9Z,12Z))
Not balanced or not checked.
Compounds:
- 1,2-Diacyl-sn-glycerol(14:0/16:1(9Z)) (MNXM1091499; biggM:12dgr1401619Z)
- Digalactosyl-diacylglycerol(20:5(5Z,8Z,11Z,14Z,17Z)/16:2(9Z,12Z)) (MNXM1092846; biggM:dgdg205n3162n4)
- 1,2-Diacyl-3-O-galactosyl-sn-glycerol(14:0/16:1(9Z)) (MNXM1093363; biggM:mgdg1401619Z)
- 1,2-Diacyl-3-O-galactosyl-sn-glycerol(20:5(5Z,8Z,11Z,14Z,17Z)/16:2(9Z,12Z)) (MNXM1093379; biggM:mgdg205n3162n4)

The same reaction in each source database:
- BiGG: 1,2-Diacyl-sn-glycerol(14:0/16:1(9Z)) + Digalactosyl-diacylglycerol(20:5(5Z,8Z,11Z,14Z,17Z)/16:2(9Z,12Z)) = 1,2-Diacyl-3-O-galactosyl-sn-glycerol(14:0/16:1(9Z)) + 1,2-Diacyl-3-O-galactosyl-sn-glycerol(20:5(5Z,8Z,11Z,14Z,17Z)/16:2(9Z,12Z))

Names: Galactolipid galactosyltransferase(20:5(5Z,8Z,11Z,14Z,17Z)/16:2(9Z,12Z))

Source identifiers: BiGG GGGT_EPA_HDDE_2_h
MetaNetX MNXR157581
